MGAT3 (Homo sapiens): relations recorded in Comparative Toxicogenomics Database
This database curates links between chemicals and genes. Its gene-to-gene pairs are inferred by rule, often only because both genes are linked to the same chemical, so the cited papers may not show a direct effect.

MGAT3 has its expression controlled by APP [PMID 22029407]; ESR2 [PMID 20404318].
MGAT3 is affected by 17beta-estradiol [PMID 20404318, 25321415, 31614463, 36828454]; 5-aza-2'-deoxycytidine [PMID 23300844]; N(alpha)-methyl-L-tryptophan [PMID 31054353]; S-(1,2-dichlorovinyl)-L-cysteine [PMID 35811015]; Zinc deficiency [PMID 22171008]; aflatoxin B1 [PMID 27153756, 30157460]; benzo[a]pyrene [PMID 27901495, 30157460]; bisdemethoxycurcumin [PMID 19090986, 22029407]; bisphenol A [PMID 29097150, 32156529, 34947998, 36828454]; cadmium atom [PMID 24376830]; carmustine [PMID 15980968]; cisplatin [PMID 21791302, 23300844, 27594783]; doxorubicin [PMID 29803840]; lead(0) [PMID 28903495]; lipopolysaccharide [PMID 35811015]; panobinostat [PMID 21791302]; paracetamol [PMID 26690555, 33387578]; pentanal [PMID 26079696]; silicon dioxide [PMID 23806026, 25895662]; sunitinib [PMID 31533062]; valproic acid [PMID 28001369, 29154799]; zearalenone [PMID 36828454]; zoledronic acid [PMID 24714768].